IMP3: innate immunity interactions
Curated in InnateDB. Organism: Homo sapiens.

EEB physically associates with IMP3 (physical association). anti bait coimmunoprecipitation, epithelial cell, prostate gland, PMID 24457600
RNF2 (RING1B) physically associates with IMP3 (physical association). coimmunoprecipitation, epithelial cell, prostate gland, PMID 24457600